MNXR155418: MNXR19061

Reaction: Cholest-4-en-3-one (MNXM1092700) + NADH (MNXM10) + O2 (MNXM735438) = 26-Hydroxycholest-4-en-3-one (MNXM1093097) + NAD(+) (MNXM8) + H2O (WATER)
Not balanced or not checked.
Compounds:
- Cholest-4-en-3-one (MNXM1092700; biggM:chol4en3one)
- NADH (MNXM10; chebi:57945), C21H27N7O14P2, charge -2, SMILES NC(=O)C1=CN([C@@H]2O[C@H](COP(=O)([O-])OP(=O)([O-])OC[C@H]3O[C@@H](N4C=NC5=C4N=CN=C5N)[C@H](O)[C@@H]3O)[C@@H](O)[C@H]2O)C=CC1
- O2 (MNXM735438; chebi:15379), O2, charge 0, SMILES O=O
- 26-Hydroxycholest-4-en-3-one (MNXM1093097; biggM:hchol)
- NAD(+) (MNXM8; chebi:57540), C21H26N7O14P2, charge -1, SMILES NC(=O)C1=CC=C[N+]([C@@H]2O[C@H](COP(=O)([O-])OP(=O)([O-])OC[C@H]3O[C@@H](N4C=NC5=C4N=CN=C5N)[C@H](O)[C@@H]3O)[C@@H](O)[C@H]2O)=C1
- H2O (WATER; mnx:WATER), H2O, charge 0, SMILES [H]O[H]

The same reaction in each source database:
- BiGG CYP1 (MNXR19061): H2O H2O + Nicotinamide adenine dinucleotide + 26-Hydroxycholest-4-en-3-one = H+ + Nicotinamide adenine dinucleotide - reduced + O2 O2 + Cholest-4-en-3-one
